Metabolomics pathway analysis
The metabolomics of asthma control: a promising link between genetics and disease. Michael J McGeachie, et al. Immun Inflamm Dis. 2015 Sep;3(3):224-238. PMC4578522, F3

Metabolomics pathway analysis. (A) Plot shows metabolome view of pathway enrichment analysis results in the asthma cohort. In side panels, metabolic pathways are shown for (B) “Linoleic Acid Metabolism” and (C) “Arachidonic Acid Metabolism”. In B and C, labels within small boxes correspond to KEGG identifiers for metabolites. Box color gradient indicates increasing significance values for a given metabolite within the pathway from least (blue) to the most significant (red). Boxplot figures in B and C represent the median ± IQR for log-normalized concentrations for the indicated metabolite, in the cases (teal boxplots) versus controls (red boxplots). In B, corresponding boxplots for linoleic acid (C01595) and γ-linoleic acid (C06426) concentrations are shown. The numerals in C correspond to (1) arachidonic acid (C00219), (2) 5-HETE (C04805), (3) PGE2 (C00584), (4) 12(S)-HPETE (C05955), (5) 15(S)-HETE (C04742), (6) LTB4 (C02165).
